Transcription factor: HEY1 (hes related family bHLH transcription factor with YRPW motif 1)
Species: Homo sapiens
Database: HTRIdb
Content: experimentally verified transcription factor binding to human genes, grouped by technique and paper

Chromatin Immunoprecipitation, PMID 18759300 (1):
- COL2A1 (collagen type II alpha 1 chain)
